aspartate transaminase
Rhea reaction RHEA:21824

Enzyme classification: EC 2.6.1.1, aspartate transaminase
Equation: L-aspartate + 2-oxoglutarate = oxaloacetate + L-glutamate
Participants:
- L-aspartate [L-aspartate(1−)]: CHEBI:29991; formula C4H6NO4, charge -1; SMILES [NH3+][C@@H](CC(=O)[O-])C(=O)[O-]
- 2-oxoglutarate [2-oxoglutarate(2−)]: CHEBI:16810; formula C5H4O5, charge -2; SMILES O=C([O-])CCC(=O)C(=O)[O-]
- oxaloacetate [oxaloacetate(2−)]: CHEBI:16452; formula C4H2O5, charge -2; SMILES O=C([O-])CC(=O)C(=O)[O-]
- L-glutamate [L-glutamate(1−)]: CHEBI:29985; formula C5H8NO4, charge -1; SMILES [NH3+][C@@H](CCC(=O)[O-])C(=O)[O-]
Reaction SMILES (left to right): [NH3+][C@@H](CC(=O)[O-])C(=O)[O-].O=C([O-])CCC(=O)C(=O)[O-]>>O=C([O-])CC(=O)C(=O)[O-].[NH3+][C@@H](CCC(=O)[O-])C(=O)[O-]
Status: approved, chemically balanced.
Gene Ontology function: GO:0004069 L-aspartate:2-oxoglutarate transaminase activity
Cross-references: Reactome R-HSA-70592.10; Reactome R-HSA-70596.5; Reactome R-HSA-70581.5; Reactome R-HSA-70613.9; EcoCyc ASPAMINOTRANS-RXN; MetaCyc ASPAMINOTRANS-RXN; KEGG R00355

Enzymes curated in Swiss-Prot (91 proteins, 67 organisms):
- Arabidopsis thaliana (Mouse-ear cress): ASP5, Aspartate aminotransferase, chloroplastic (P46248; experimental; PMID:18318836, PMID:9535706, PMID:9611168); ASP1, Aspartate aminotransferase, mitochondrial (P46643; experimental; PMID:18318836, PMID:9535706); ASP3, Aspartate aminotransferase 3, chloroplastic (P46644; experimental; PMID:18318836, PMID:9611168); ASP2, Aspartate aminotransferase, cytoplasmic isozyme 1 (P46645; experimental; PMID:9535706); ASP4, Aspartate aminotransferase, cytoplasmic isozyme 2 (P46646); PAT, Bifunctional aspartate aminotransferase and glutamate/aspartate-prephenate aminotransferase (Q9SIE1; experimental; PMID:20883697)
- Caenorhabditis elegans: got-1.2, Aspartate aminotransferase, cytoplasmic (Q22067; experimental; PMID:29649217)
- Cereibacter sphaeroides (strain ATCC 17029 / ATH 2.4.9) (Rhodobacter sphaeroides): Rsph17029_2422, Aspartate/prephenate aminotransferase (A3PMF8; experimental; PMID:24302739)
- Chlorobaculum tepidum (strain ATCC 49652 / DSM 12025 / NBRC 103806 / TLS) (Chlorobium tepidum): CT0966, Aspartate/prephenate aminotransferase (Q8KDS8; experimental; PMID:25070637)
- Corynebacterium glutamicum (strain ATCC 13032 / DSM 20300 / JCM 1318 / BCRC 11384 / CCUG 27702 / LMG 3730 / NBRC 12168 / NCIMB 10025 / NRRL B-2784 / 534): Cgl0240, Aspartate aminotransferase (Q8NTR2; experimental; PMID:27355211)
- Escherichia coli (strain K12): aspC, Aspartate aminotransferase (P00509; experimental; PMID:10556573)
- Homo sapiens (Human): GOT2, Aspartate aminotransferase, mitochondrial (P00505; experimental; PMID:26902786, PMID:31422819); GOT1, Aspartate aminotransferase, cytoplasmic (P17174; physiological direction left-to-right; experimental; PMID:21900944); GOT1L1, Aspartate aminotransferase, cytoplasmic 2 (Q8NHS2; experimental; PMID:25287256)
- Mus musculus (Mouse): Got1, Aspartate aminotransferase, cytoplasmic (P05201; physiological direction left-to-right; by similarity); Got2, Aspartate aminotransferase, mitochondrial (P05202; by similarity); Got1l1, Aspartate aminotransferase, cytoplasmic 2 (Q7TSV6; experimental; PMID:25287256)
- Musicola paradisiaca (strain Ech703) (Dickeya paradisiaca) (Dickeya dadantii): Dd703_1457, Aspartate aminotransferase (C6C2Z3; experimental; PMID:25070637)
- Mycobacterium tuberculosis (strain ATCC 25618 / H37Rv): Rv3722c, Aspartate aminotransferase (O69689; experimental; PMID:32327655)
- Nitrosomonas europaea (strain ATCC 19718 / CIP 103999 / KCTC 2705 / NBRC 14298): aatA, Aspartate/prephenate aminotransferase (Q82WA8; experimental; PMID:24302739)
- Oryctolagus cuniculus (Rabbit): GOT1, Aspartate aminotransferase, cytoplasmic (P12343; physiological direction left-to-right; experimental; PMID:4030726); GOT2, Aspartate aminotransferase, mitochondrial (P12345; by similarity)
- Petunia hybrida (Petunia): PPA-AT, Bifunctional aspartate aminotransferase and glutamate/aspartate-prephenate aminotransferase (E9L7A5; experimental; PMID:21102469)
- Pinus pinaster (Maritime pine): AAT, Aspartate aminotransferase (Q5F4K8; experimental; PMID:16623902)
- Pseudomonas sp: asD, Bifunctional aspartate aminotransferase and L-aspartate beta-decarboxylase (Q53IZ1; experimental; PMID:16847601)
- Rattus norvegicus (Rat): Got2, Aspartate aminotransferase, mitochondrial (P00507; experimental; PMID:17442055); Got1, Aspartate aminotransferase, cytoplasmic (P13221; physiological direction left-to-right; experimental; PMID:3053674, PMID:7113743)
- Rhizobium meliloti (Ensifer meliloti) (Sinorhizobium meliloti): aatB, Aspartate aminotransferase (Q06191; experimental; PMID:8320232)
- Rhizobium meliloti (strain 1021) (Ensifer meliloti) (Sinorhizobium meliloti): aatB, Aspartate aminotransferase (P58350; by similarity); aatA, Aspartate/prephenate aminotransferase (Q02635; experimental; PMID:24302739, PMID:8096210)
- Saccharomyces cerevisiae (strain ATCC 204508 / S288c) (Baker's yeast): AAT2, Aspartate aminotransferase, cytoplasmic (P23542; experimental; PMID:1859361, PMID:6811576, PMID:9288922); AAT1, Aspartate aminotransferase, mitochondrial (Q01802; experimental; PMID:1482685)
- Streptomyces avermitilis (strain ATCC 31267 / DSM 46492 / JCM 5070 / NBRC 14893 / NCIMB 12804 / NRRL 8165 / MA-4680): aspC1, Aspartate aminotransferase (Q82DR2; experimental; PMID:24302739)
- Sus scrofa (Pig): GOT1, Aspartate aminotransferase, cytoplasmic (P00503; physiological direction left-to-right; experimental; PMID:4634443); GOT2, Aspartate aminotransferase, mitochondrial (P00506; by similarity)
- Synechocystis sp. (strain ATCC 27184 / PCC 6803 / Kazusa): aspC, Aspartate aminotransferase (Q55128; experimental; PMID:24302739, PMID:25070637)
- Thermus thermophilus (strain ATCC 27634 / DSM 579 / HB8): aspC, Aspartate/prephenate aminotransferase (Q56232; experimental; PMID:25070637, PMID:8907187)
- Aquifex aeolicus (strain VF5): aspC, Probable aspartate/prephenate aminotransferase (O67781; by similarity)
- Bacillus sp. (strain YM-2): Aspartate aminotransferase (P23034)
- Bacillus subtilis (strain 168): yhdR, Putative aspartate aminotransferase YhdR (O07587); aspB, Aspartate aminotransferase (P53001)
- Bos taurus (Bovine): GOT2, Aspartate aminotransferase, mitochondrial (P12344); GOT1, Aspartate aminotransferase, cytoplasmic (P33097; physiological direction left-to-right; by similarity); GOT1L1, Putative aspartate aminotransferase, cytoplasmic 2 (Q2T9S8)
- Catharanthus roseus (Madagascar periwinkle) (Vinca rosea): Aspartate aminotransferase, mitochondrial (P85310; by similarity)
- Comamonas testosteroni (Pseudomonas testosteroni): asD, Bifunctional aspartate aminotransferase and L-aspartate beta-decarboxylase (Q93QX0; by similarity)
- Danio rerio (Zebrafish) (Brachydanio rerio): got2a, Aspartate aminotransferase, mitochondrial (Q7SYK7; by similarity)
- Daucus carota (Wild carrot): Aspartate aminotransferase, cytoplasmic (P28734)
- Dictyostelium discoideum (Social amoeba): aatB, Aspartate aminotransferase, cytoplasmic (Q54SF7); aatA, Aspartate aminotransferase, mitochondrial (Q55F21; by similarity)
- Equus caballus (Horse): GOT1, Aspartate aminotransferase, cytoplasmic (P08906; physiological direction left-to-right; by similarity); GOT2, Aspartate aminotransferase, mitochondrial (P08907; by similarity)
- Gallus gallus (Chicken): GOT1, Aspartate aminotransferase, cytoplasmic (P00504; physiological direction left-to-right; by similarity); GOT2, Aspartate aminotransferase, mitochondrial (P00508; by similarity)
- Geobacillus stearothermophilus (Bacillus stearothermophilus): aspC, Aspartate aminotransferase (Q59228)
- Haemophilus influenzae (strain ATCC 51907 / DSM 11121 / KW20 / Rd): aspC, Aspartate aminotransferase (P44425)
- Klebsiella pneumoniae: tyrB, Tyrosine aminotransferase (O85746)
- Lupinus angustifolius (Narrow-leaved blue lupine): Aspartate aminotransferase P2, mitochondrial (P26563)
- Macaca fascicularis (Crab-eating macaque) (Cynomolgus monkey): GOT2, Aspartate aminotransferase, mitochondrial (Q4R559; by similarity); GOT1, Aspartate aminotransferase, cytoplasmic (Q4R5L1; physiological direction left-to-right; by similarity)
- Medicago sativa (Alfalfa): AAT-1, Aspartate aminotransferase 1 (P28011)
- Methanocaldococcus jannaschii (strain ATCC 43067 / DSM 2661 / JAL-1 / JCM 10045 / NBRC 100440) (Methanococcus jannaschii): MJ0001, Probable aspartate aminotransferase (Q60317)
- Methylorubrum extorquens (Methylobacterium dichloromethanicum) (Methylobacterium extorquens): Putative aspartate aminotransferase (P52069)
- Oryza sativa subsp. japonica (Rice): Os01g0760600, Aspartate aminotransferase, cytoplasmic (P37833)
- Pan troglodytes (Chimpanzee): GOT1, Aspartate aminotransferase, cytoplasmic (A5A6K8; physiological direction left-to-right; by similarity)
- Pongo abelii (Sumatran orangutan) (Pongo pygmaeus abelii): GOT1, Aspartate aminotransferase, cytoplasmic (Q5R691; physiological direction left-to-right; by similarity); GOT2, Aspartate aminotransferase, mitochondrial (Q5REB0; by similarity)
- Pseudomonas aeruginosa (strain ATCC 15692 / DSM 22644 / CIP 104116 / JCM 14847 / LMG 12228 / 1C / PRS 101 / PAO1): aspC, Aspartate aminotransferase (P72173)
- Pseudotsuga menziesii (Douglas-fir) (Abies menziesii): Aspartate aminotransferase 1 (P85906; curator inference); Aspartate aminotransferase 2 (P85951; curator inference)
- Pyrococcus abyssi (strain GE5 / Orsay): aspC, Aspartate aminotransferase (Q9V0L2)
- Pyrococcus horikoshii (strain ATCC 700860 / DSM 12428 / JCM 9974 / NBRC 100139 / OT-3): aspC, Aspartate aminotransferase (O58489)
- Rhizobium leguminosarum bv. phaseoli: aspC, Probable aspartate/prephenate aminotransferase (O86459; by similarity)
- Rickettsia bellii (strain RML369-C): aatA, Probable aspartate/prephenate aminotransferase (Q1RGV0; by similarity)
- Rickettsia conorii (strain ATCC VR-613 / Malish 7): aatA, Probable aspartate/prephenate aminotransferase (Q92JE7; by similarity)
- Rickettsia felis (strain ATCC VR-1525 / URRWXCal2) (Rickettsia azadi): aatA, Probable aspartate/prephenate aminotransferase (Q4UND3; by similarity)
- Rickettsia prowazekii (strain Madrid E): aatA, Probable aspartate/prephenate aminotransferase (Q9ZE56; by similarity)
- Rickettsia typhi (strain ATCC VR-144 / Wilmington): aatA, Probable aspartate/prephenate aminotransferase (Q68XV9; by similarity)
- Saccharolobus solfataricus (strain ATCC 35092 / DSM 1617 / JCM 11322 / P2) (Sulfolobus solfataricus): aspC, Aspartate aminotransferase (P14909)
- Salmonella typhi: aspC, Aspartate aminotransferase (Q56114)
- Salmonella typhimurium (strain LT2 / SGSC1412 / ATCC 700720): aspC, Aspartate aminotransferase (P58661)
- Schizosaccharomyces pombe (strain 972 / ATCC 24843) (Fission yeast): aat2, Aspartate aminotransferase, cytoplasmic (O42652; by similarity); SPBC725.01, Aspartate aminotransferase, mitochondrial (O94320; by similarity)
- Streptomyces griseus: aspC, Probable aspartate aminotransferase (P36692)
- Streptomyces virginiae (Streptomyces cinnamonensis): aspC, Aspartate aminotransferase (Q60013)
- Sulfolobus acidocaldarius (strain ATCC 33909 / DSM 639 / JCM 8929 / NBRC 15157 / NCIMB 11770): aspC, Aspartate aminotransferase (Q4J8X2)
- Sulfurisphaera tokodaii (strain DSM 16993 / JCM 10545 / NBRC 100140 / 7) (Sulfolobus tokodaii): aspC, Aspartate aminotransferase (Q972A2)
- Thermococcus kodakarensis (strain ATCC BAA-918 / JCM 12380 / KOD1) (Pyrococcus kodakaraensis (strain KOD1)): aspC, Aspartate aminotransferase (O93744)
- Thermotoga maritima (strain ATCC 43589 / DSM 3109 / JCM 10099 / NBRC 100826 / MSB8): aspC, Aspartate aminotransferase (Q9X0Y2)
- Thermus aquaticus: aspC, Probable aspartate/prephenate aminotransferase (O33822; by similarity)
- Xenopus tropicalis (Western clawed frog) (Silurana tropicalis): got2, Aspartate aminotransferase, mitochondrial (Q28F67; by similarity)

Literature: PMID:14155095, PMID:10556573, PMID:7113743, PMID:9535706, PMID:13610891, PMID:6811576, PMID:5758538
